Organism: Pasteurella multocida (strain Pm70)

Sub-pathway: L-tryptophan from chorismate
Step 2 of 5: Anthranilate phosphoribosyltransferase, gene trpD (PM0581), UniProt P57856, EC 2.4.2.18
  N-(5-phospho-beta-D-ribosyl)anthranilate + diphosphate = 5-phospho-alpha-D-ribose 1-diphosphate + anthranilate [RHEA:11768]
  Cofactors: Mg(2+)
  Evidence for the pathway: by sequence model
Step 3 of 5: Tryptophan biosynthesis protein TrpCF, gene trpC (PM0580), UniProt P57855, EC 4.1.1.48, 5.3.1.24
  N-(5-phospho-beta-D-ribosyl)anthranilate = 1-(2-carboxyphenylamino)-1-deoxy-D-ribulose 5-phosphate [RHEA:21540]
  1-(2-carboxyphenylamino)-1-deoxy-D-ribulose 5-phosphate + H(+) = (1S,2R)-1-C-(indol-3-yl)glycerol 3-phosphate + CO2 + H2O [RHEA:23476]
Step 4 of 5: Tryptophan biosynthesis protein TrpCF, gene trpC (PM0580), UniProt P57855, EC 4.1.1.48, 5.3.1.24
  N-(5-phospho-beta-D-ribosyl)anthranilate = 1-(2-carboxyphenylamino)-1-deoxy-D-ribulose 5-phosphate [RHEA:21540]
  1-(2-carboxyphenylamino)-1-deoxy-D-ribulose 5-phosphate + H(+) = (1S,2R)-1-C-(indol-3-yl)glycerol 3-phosphate + CO2 + H2O [RHEA:23476]
Step 5 of 5: Tryptophan synthase alpha chain, gene trpA (PM0577), UniProt P57854, EC 4.2.1.20
  (1S,2R)-1-C-(indol-3-yl)glycerol 3-phosphate + L-serine = D-glyceraldehyde 3-phosphate + L-tryptophan + H2O [RHEA:10532]
  Evidence for the pathway: by sequence model
Step 5 of 5: Tryptophan synthase beta chain, gene trpB (PM0578), UniProt P54203, EC 4.2.1.20
  (1S,2R)-1-C-(indol-3-yl)glycerol 3-phosphate + L-serine = D-glyceraldehyde 3-phosphate + L-tryptophan + H2O [RHEA:10532]
  Cofactors: pyridoxal 5'-phosphate

Pathway: L-tryptophan biosynthesis (amino-acid biosynthesis) in Pasteurella multocida (strain Pm70).
